A human disease entry

Genes
NRAS (NRAS proto-oncogene, GTPase)

This disease is Neurocutaneous melanosis.
KEGG disease H02875
Category: Neoplasm

Neurocutaneous melanosis (NCMS) is a rare disorder characterized by multiple or giant congenital nevi and excessive proliferation of melanocytes in the leptomeninges and brain parenchyma. Nearly two-thirds of children with NCMS will develop neurologic symptoms including seizures, hydrocephalus, developmental delay and motor problems. Patients with NCM are at high risk of developing leptomeningeal melanoma. The prognosis for leptomeningeal melanoma is poor. It has been reported that the majority of NCMS is a result of somatic mosaicism due to a single postzygotic mutation in codon 61 of NRAS.

Classification
Human diseases in ICD-11 classification > 02 Neoplasms > Benign neoplasms, except of lymphoid, haematopoietic, central nervous system or related tissues > Benign non-mesenchymal neoplasms > Benign cutaneous neoplasms > 2F20  Benign cutaneous melanocytic neoplasms

Cross-references
ICD-11: 2F20.20
MeSH: C537387
OMIM: 249400

References
Ruggieri M et al. Neurocutaneous melanocytosis (melanosis). Childs Nerv Syst 36:2571-2596 (2020) doi:10.1007/s00381-020-04770-9
Mitre V et al. Neurocutaneous Melanocytosis and Leptomeningeal Melanoma. J Pediatr Hematol Oncol 43:e195-e197 (2021) doi:10.1097/MPH.0000000000001680
Kinsler VA et al. Multiple congenital melanocytic nevi and neurocutaneous melanosis are caused by postzygotic mutations in codon 61 of NRAS. J Invest Dermatol 133:2229-36 (2013) doi:10.1038/jid.2013.70
